Export of peptides

Organism: Bacillus subtilis 168
Source: SubtiWiki functional category

Genes and their functions:
- bceA (BSU_30380): protection of cell wall biosynthetic targets from inhibition by antimicrobial peptides
   product: ABC transporter (ATP-binding protein) for target protection of cell wall synthesis
   reaction: releaves intermediates of the lipid II cycle from the inhibitory interaction with antimicrobial peptides such as bacitracin [PMID 31871088]
   effectors: the activity of the bceA-bceB ABC transporter is inhibited by heptaprenyl pyrophosphate which accumulates in a ytpB mutant [PMID 24806199]
   localization: membrane associated (via bceB) [PMID 12890034]
- bceB (BSU_30370): protection of cell wall biosynthetic targets from inhibition by antimicrobial peptides
   product: ABC transporter for target protection of cell wall synthesis
   reaction: binds bacitracin, KD: 60 nM [PMID 25118291]; inhibits bceS autophosphorylation activity in the absence of bacitracin [PMID 25118291]; releaves intermediates of the lipid II cycle from the inhibitory interaction with antimicrobial peptides such as bacitracin [PMID 31871088]
   effectors: the activity of the bceA-bceB ABC transporter is inhibited by heptaprenyl pyrophosphate which accumulates in a ytpB mutant [PMID 24806199]
   localization: cell membrane (according to UniProt)
- epeA (BSU_40150): control of liaR-liaS activity
   product: ABC transporter, ATP-binding protein
   localization: membrane associated (via epeB) [PMID 10092453]
- epeB (BSU_40140): control of liaR-liaS activity
   product: ABC transporter, permease
   localization: cell membrane [PMID 10092453]
- psdA (BSU_34700): export of toxic peptides
   product: ABC transporter (ATP-binding protein)
   localization: membrane associated (via psdB) [PMID 10092453]
- psdB (BSU_34690): export of toxic peptides
   product: ABC transporter (permease)
   localization: cell membrane (according to UniProt)
- skfE (BSU_01950): export of the spore killing factor skfA
   product: ABC transporter (ATP-binding protein)
   EC: 3.6.3.25
   reaction: ATP + H2O + sulfate => ADP + H+ + phosphate + sulfate (according to UniProt); ATP + H2O + thiosulfate => ADP + H+ + phosphate + thiosulfate (according to UniProt)
   localization: cell membrane (according to UniProt)
- skfF (BSU_01960): export of the spore killing factor skfA
   product: ABC transporter (permease)
   localization: cell membrane (according to UniProt)
- yknY (BSU_14360): resistance to sdpC toxin
   product: ABC transporter (ATP-binding protein, exporter)
   localization: membrane associated (via yknZ) [PMID 10092453]
- yknZ (BSU_14370): resistence against sdpC toxin
   product: ABC transporter (permease)
   localization: cell membrane (according to UniProt)
- yxdL (BSU_39640): export of toxic peptides
   product: ABC transporter (ATP-binding protein)
   localization: plasma membrane (according to UniProt)
- yxdM (BSU_39630): export of toxic peptides
   product: ABC transporter (permease)
   localization: cell membrane (according to UniProt)
- yxlF (BSU_38660): unknown
   product: ABC transporter (ATP-binding protein)
- yxlG (BSU_38650): unknown
   product: ABC transporter (membrane protein)
   localization: cell membrane (according to UniProt)

Parent categories: Cellular processes > Transporters > ABC transporters > Exporters
